Dact3 (MGI:MGI:3654828)
GO-CAM causal activity model. Organism: Mus musculus.

Annotated activities:
- Dact3 acts causally upstream of or within negative regulation of epithelial to mesenchymal transition (occurs in small intestine) [mutant phenotype: PMID 23580654]
- Dact3 acts causally upstream of or within negative regulation of canonical Wnt signaling pathway (occurs in small intestine) [mutant phenotype: PMID 23580654]
Other statements:
- Dact3 (located in cytoplasm) [direct assay: PMID 23580654]